Reaction: 1-18:1(9Z)-2-lysophosphatidylcholine (MNXM1091652) + Triacylglycerol (16:0/16:0/18:3(6Z,9Z,12Z)) (MNXM1094175) = Phosphatidylcholine(18:1(9Z)/18:3(6Z,9Z,12Z)) (MNXM1093768) + 1,2-dihexadecanoyl-sn-glycerol (MNXM3132)
Not balanced or not checked.
Compounds:
- 1-18:1(9Z)-2-lysophosphatidylcholine (MNXM1091652; biggM:1agpc181)
- Triacylglycerol (16:0/16:0/18:3(6Z,9Z,12Z)) (MNXM1094175; biggM:tag160160183n6)
- Phosphatidylcholine(18:1(9Z)/18:3(6Z,9Z,12Z)) (MNXM1093768; biggM:pc1819Z183n6)
- 1,2-dihexadecanoyl-sn-glycerol (MNXM3132; chebi:82929), C35H68O5, charge 0, SMILES CCCCCCCCCCCCCCCC(=O)OC[C@H](CO)OC(=O)CCCCCCCCCCCCCCC

The same reaction in each source database:
- BiGG: 1-18:1(9Z)-2-lysophosphatidylcholine + Triacylglycerol (16:0/16:0/18:3(6Z,9Z,12Z)) = 1,2-Diacyl-sn-glycerol (dihexadecanoyl, n-C16:0) + Phosphatidylcholine(18:1(9Z)/18:3(6Z,9Z,12Z))

Names: Phospholipid: diacylglycerol acyltransferase (16:0/16:0/18:3(6Z,9Z,12Z))

Source identifiers: BiGG PLDAGAT_PALM_PALM_GLNA_PC_6_c
MetaNetX MNXR162049
